Curated chemical-gene interactions, Comparative Toxicogenomics Database
Organism: organism not stated

The compound results in increased carbamoylation of protein:
- MB (PMID 15655799)

Compound: Methylnitrosourea (MeSH D008770)
